Organism: Homo sapiens
Source: PhosphoSitePlus regulatory sites

Modified sites with a known effect (3):
- Y690 phosphorylation: PLNSDVQyTEVQVSS | function: activity, induced; molecular association, regulation | process: cytoskeletal reorganization; cell adhesion, altered | protein binding: SHP-2 (induced) | PMID 10704309; 11927609; 12535670; 15201144; 9312087
- S700 phosphorylation: VQVSSAEsHKDLGKK | function: molecular association, regulation | protein binding: CTNNG (disrupted) | PMID 15766557
- Y713 phosphorylation: KKDTETVySEVRKAV | function: activity, induced; molecular association, regulation; intracellular localization | process: endocytosis, induced; cell motility, altered; cytoskeletal reorganization; cell adhesion, altered | protein binding: STAT5A (induced); SH2D1B (effect not reported); SHP-2 (induced); Arg (effect not reported) | note: internalization, stimulate actin stress fiber formation; induces switch from heterophilic to homophilic cell-cell aggregation | PMID 10704309; 11254359; 11927609; 12207897; 12535670; 15201144; 18182571; 23322602; 9298995; 9312087

Protein: PECAM1 (platelet and endothelial cell adhesion molecule 1)
Protein type: Cell adhesion; Cell development/differentiation; Membrane protein, integral; Motility/polarity/chemotaxis
UniProt: P16284
